MNXR162667: Siroheme synthsis

Reaction: NADH + 2 S-adenosyl-L-homocysteine + siroheme + 5 H(+) = 2 S-adenosyl-L-methionine + Fe(2+) + uroporphyrinogen III + NAD(+)
Mass and charge balanced.

The same reaction in each source database:
- BiGG SHS1 (Siroheme synthsis): 2 S-Adenosyl-L-homocysteine + 5 H+ + Nicotinamide adenine dinucleotide - reduced + Siroheme C42H36FeN4O16 = 2 S-Adenosyl-L-methionine + Fe2+ mitochondria + Nicotinamide adenine dinucleotide + Uroporphyrinogen III
